Chlorprothixene Predicted Metabolism Pathway (SMP0174814, PW176496)

Organism: Homo sapiens
Category: Metabolic

Description
Metabolites of Chlorprothixene are predicted with biotransformer.

Proteins
Cytochrome P450 3A4 (CYP3A4, P08684)

Compounds and other labels in the diagram
Chlorprothixene; Liver

References
PMID 35536252, PMID 11181494, PMID 3460094, PMID 3267210